RHEA:15889: glutaminase (part 4 of 7)

Enzyme classification: EC 3.5.1.2, glutaminase; EC 3.5.1.38, glutamin-(asparagin-)ase
Equation: L-glutamine + H2O = L-glutamate + NH4(+)
Left side:
- L-glutamine [L-glutamine zwitterion]: CHEBI:58359; formula C5H10N2O3, charge 0; SMILES NC(=O)CC[C@H]([NH3+])C(=O)[O-]
- H2O [water]: CHEBI:15377; formula H2O, charge 0; SMILES O
Right side:
- L-glutamate [L-glutamate(1−)]: CHEBI:29985; formula C5H8NO4, charge -1; SMILES [NH3+][C@@H](CCC(=O)[O-])C(=O)[O-]
- NH4(+) [ammonium]: CHEBI:28938; formula H4N, charge 1; SMILES [NH4+]
Reaction SMILES (left to right): NC(=O)CC[C@H]([NH3+])C(=O)[O-].[H]O[H]>>[NH3+][C@@H](CCC(=O)[O-])C(=O)[O-].[H][N+]([H])([H])[H]
Status: approved, chemically balanced.
Gene Ontology function: GO:0004359 glutaminase activity
Cross-references: EcoCyc GLUTAMIN-RXN; MetaCyc GLUTAMIN-RXN; M-CSA M0301; Reactome R-HSA-70609.5; KEGG R00256
Comment: RHEA:15889 part of RHEA:11672 RHEA:15889 part of RHEA:11680 RHEA:15889 part of RHEA:12128 RHEA:15889 part of RHEA:12228 RHEA:15889 part of RHEA:13753 RHEA:15889 part of RHEA:14513 RHEA:15889 part of RHEA:15501 RHEA:15889 part of RHEA:17521 RHEA:15889 part of RHEA:18633 RHEA:15889 part of RHEA:21732 RHEA:15889 part of RHEA:24793 RHEA:15889 part of RHEA:26426 RHEA:15889 part of RHEA:31507 RHEA:15889 part of RHEA:57928 RHEA:15889 part of RHEA:69568

- Helicobacter pylori (strain J99 / ATCC 700824) (Campylobacter pylori J99): carA, Carbamoyl phosphate synthase small chain (Q9ZJY9; by sequence model); gatA, Aspartyl/glutamyl-tRNA(Asn/Gln) amidotransferase subunit A (Q9ZL13; by sequence model); pyrG, CTP synthase (Q9ZM99; by sequence model)
- Helicobacter pylori (strain P12): gatA, Aspartyl/glutamyl-tRNA(Asn/Gln) amidotransferase subunit A (B6JM61; by sequence model)
- Helicobacter pylori (strain Shi470): gatA, Aspartyl/glutamyl-tRNA(Asn/Gln) amidotransferase subunit A (B2USZ8; by sequence model)
- Heliobacterium modesticaldum (strain ATCC 51547 / Ice1): gatA, Aspartyl/glutamyl-tRNA(Asn/Gln) amidotransferase subunit A (B0TDK7; by sequence model)
- Herminiimonas arsenicoxydans: gatA, Aspartyl/glutamyl-tRNA(Asn/Gln) amidotransferase subunit A (A4G1L4; by sequence model); pyrG, CTP synthase (A4G738; by sequence model)
- Herpetosiphon aurantiacus (strain ATCC 23779 / DSM 785 / 114-95): hisH, Imidazole glycerol phosphate synthase subunit HisH (A9B5I2; by sequence model); pyrG, CTP synthase (A9B6S7; by sequence model); pdxT, Pyridoxal 5'-phosphate synthase subunit PdxT (A9B890; by sequence model)
- Histophilus somni (strain 129Pt) (Haemophilus somnus): pyrG, CTP synthase (Q0I200; by sequence model)
- Hydrogenobaculum sp. (strain Y04AAS1): pyrG, CTP synthase (B4U6A9; by sequence model)
- Hydrogenovibrio crunogenus (strain DSM 25203 / XCL-2) (Thiomicrospira crunogena): hisH, Imidazole glycerol phosphate synthase subunit HisH (Q31E66; by sequence model); gatA, Aspartyl/glutamyl-tRNA(Asn/Gln) amidotransferase subunit A (Q31F53; by sequence model); pyrG, CTP synthase (Q31G66; by sequence model)
- Hyperthermus butylicus (strain DSM 5456 / JCM 9403 / PLM1-5): pdxT, Pyridoxal 5'-phosphate synthase subunit PdxT (A2BLL6; by sequence model)
- Hyphomonas neptunium (strain ATCC 15444): carA, Carbamoyl phosphate synthase small chain (Q0BY73; by sequence model); gatA, Aspartyl/glutamyl-tRNA(Asn/Gln) amidotransferase subunit A (Q0BZV5; by sequence model); pyrG, CTP synthase (Q0C195; by sequence model)
- Idiomarina loihiensis (strain ATCC BAA-735 / DSM 15497 / L2-TR): hisH, Imidazole glycerol phosphate synthase subunit HisH (Q5QWQ7; by sequence model); pyrG, CTP synthase (Q5R142; by sequence model)
- Ignicoccus hospitalis (strain KIN4/I / DSM 18386 / JCM 14125): pdxT, Pyridoxal 5'-phosphate synthase subunit PdxT (A8A8T7; by sequence model)
- Ixodes scapularis (Black-legged tick) (Deer tick): gatA, Glutamyl-tRNA(Gln) amidotransferase subunit A, mitochondrial (B7PDC5; by sequence model)
- Jannaschia sp. (strain CCS1): pyrG, CTP synthase (Q28MG4; by sequence model); purQ, Phosphoribosylformylglycinamidine synthase subunit PurQ (Q28PA2; by sequence model); gatA, Aspartyl/glutamyl-tRNA(Asn/Gln) amidotransferase subunit A (Q28T24; by sequence model)
- Janthinobacterium sp. (strain Marseille) (Minibacterium massiliensis): gatA, Aspartyl/glutamyl-tRNA(Asn/Gln) amidotransferase subunit A (A6SUD7; by sequence model); pyrG, CTP synthase (A6SXG2; by sequence model)
- Kineococcus radiotolerans (strain ATCC BAA-149 / DSM 14245 / SRS30216): gatA, Aspartyl/glutamyl-tRNA(Asn/Gln) amidotransferase subunit A (A6W7L7; by sequence model); pdxT, Pyridoxal 5'-phosphate synthase subunit PdxT (A6WCI3; by sequence model)
- Klebsiella pneumoniae subsp. pneumoniae (strain ATCC 700721 / MGH 78578): glsA, Glutaminase (A6T8Z6; by sequence model); pyrG, CTP synthase (A6TD54; by sequence model)
- Klebsiella variicola (strain 342) (Klebsiella pneumoniae): glsA, Glutaminase (B5XQU9; by sequence model); pyrG, CTP synthase (B5XV18; by sequence model)
- Kluyveromyces lactis (strain ATCC 8585 / CBS 2359 / DSM 70799 / NBRC 1267 / NRRL Y-1140 / WM37) (Yeast) (Candida sphaerica): CPA1, Carbamoyl phosphate synthase arginine-specific small chain (Q6CIQ1; by similarity)
- Korarchaeum cryptofilum (strain OPF8): pdxT, Pyridoxal 5'-phosphate synthase subunit PdxT (B1L4Z3; by sequence model)
- Koribacter versatilis (strain Ellin345): pyrG, CTP synthase (Q1IKC9; by sequence model); purQ, Phosphoribosylformylglycinamidine synthase subunit PurQ (Q1IPG4; by sequence model); pdxT, Pyridoxal 5'-phosphate synthase subunit PdxT (Q1IQH8; by sequence model); gatA, Aspartyl/glutamyl-tRNA(Asn/Gln) amidotransferase subunit A (Q1IUE4; by sequence model)
- Kosmotoga olearia (strain ATCC BAA-1733 / DSM 21960 / TBF 19.5.1): pdxT, Pyridoxal 5'-phosphate synthase subunit PdxT (C5CG73; by sequence model)
- Lachnoclostridium phytofermentans (strain ATCC 700394 / DSM 18823 / ISDg) (Clostridium phytofermentans): gatA, Aspartyl/glutamyl-tRNA(Asn/Gln) amidotransferase subunit A (A9KJ26; by sequence model)
- Lachnospira eligens (strain ATCC 27750 / DSM 3376 / VPI C15-48 / C15-B4) (Eubacterium eligens): gatA, Aspartyl/glutamyl-tRNA(Asn/Gln) amidotransferase subunit A (C4Z3J4; by sequence model)
- Lacticaseibacillus casei (Lactobacillus casei): purQ, Phosphoribosylformylglycinamidine synthase subunit PurQ (P35851)
- Lacticaseibacillus casei (strain BL23) (Lactobacillus casei): gatA, Aspartyl/glutamyl-tRNA(Asn/Gln) amidotransferase subunit A (B3WD57; by sequence model); hisH, Imidazole glycerol phosphate synthase subunit HisH (B3WED3; by sequence model); purQ, Phosphoribosylformylglycinamidine synthase subunit PurQ (B3WF98; by sequence model)
- Lacticaseibacillus paracasei (strain ATCC 334 / BCRC 17002 / CCUG 31169 / CIP 107868 / KCTC 3260 / NRRL B-441) (Lactobacillus paracasei): purQ, Phosphoribosylformylglycinamidine synthase subunit PurQ (Q037U8; by sequence model); hisH, Imidazole glycerol phosphate synthase subunit HisH (Q039B3; by sequence model); gatA, Aspartyl/glutamyl-tRNA(Asn/Gln) amidotransferase subunit A (Q03AC0; by sequence model)
- Lactiplantibacillus plantarum (strain ATCC BAA-793 / NCIMB 8826 / WCFS1) (Lactobacillus plantarum): carA, Carbamoyl phosphate synthase arginine-specific small chain (O08317; by sequence model); pyrAA, Carbamoyl phosphate synthase pyrimidine-specific small chain (P77885; by sequence model); purQ, Phosphoribosylformylglycinamidine synthase subunit PurQ (Q88U24; by sequence model); hisH, Imidazole glycerol phosphate synthase subunit HisH (Q88UE1; by sequence model); gatA, Aspartyl/glutamyl-tRNA(Asn/Gln) amidotransferase subunit A (Q88XP7; by sequence model); pyrG, CTP synthase (Q88Z76; by sequence model)
- Lactobacillus acidophilus (strain ATCC 700396 / NCK56 / N2 / NCFM): purQ, Phosphoribosylformylglycinamidine synthase subunit PurQ (Q5FIV0; by sequence model); gatA, Aspartyl/glutamyl-tRNA(Asn/Gln) amidotransferase subunit A (Q5FLL1; by sequence model); pyrG, CTP synthase (Q5FME6; by sequence model)
- Lactobacillus delbrueckii subsp. bulgaricus (strain ATCC 11842 / DSM 20081 / BCRC 10696 / JCM 1002 / NBRC 13953 / NCIMB 11778 / NCTC 12712 / WDCM 00102 / Lb 14): purQ, Phosphoribosylformylglycinamidine synthase subunit PurQ (Q1G9F7; by sequence model); gatA, Aspartyl/glutamyl-tRNA(Asn/Gln) amidotransferase subunit A (Q1GBF4; by sequence model); pyrG, CTP synthase (Q1GBQ2; by sequence model)
- Lactobacillus delbrueckii subsp. bulgaricus (strain ATCC BAA-365 / Lb-18): gatA, Aspartyl/glutamyl-tRNA(Asn/Gln) amidotransferase subunit A (Q04BV7; by sequence model); pyrG, CTP synthase (Q04C51; by sequence model)
- Lactobacillus gasseri (strain ATCC 33323 / DSM 20243 / BCRC 14619 / CIP 102991 / JCM 1131 / KCTC 3163 / NCIMB 11718 / NCTC 13722 / AM63): gatA, Aspartyl/glutamyl-tRNA(Asn/Gln) amidotransferase subunit A (Q041K5; by sequence model)
- Lactobacillus helveticus (strain DPC 4571): gatA, Aspartyl/glutamyl-tRNA(Asn/Gln) amidotransferase subunit A (A8YTZ6; by sequence model); pyrG, CTP synthase (A8YXF8; by sequence model)
- Lactobacillus johnsonii (strain CNCM I-12250 / La1 / NCC 533): gatA, Aspartyl/glutamyl-tRNA(Asn/Gln) amidotransferase subunit A (Q74I52; by sequence model); pyrG, CTP synthase (Q74LG2; by sequence model)
- Lactococcus lactis subsp. cremoris (Streptococcus cremoris): purQ, Phosphoribosylformylglycinamidine synthase subunit PurQ (Q9ZB07; by sequence model)
- Lactococcus lactis subsp. cremoris (strain MG1363): gatA, Aspartyl/glutamyl-tRNA(Asn/Gln) amidotransferase subunit A (A2RHP5; by sequence model); pyrG, CTP synthase (O87761; by sequence model); carA, Carbamoyl phosphate synthase small chain (Q9L4N5; by sequence model)
- Lactococcus lactis subsp. cremoris (strain SK11): gatA, Aspartyl/glutamyl-tRNA(Asn/Gln) amidotransferase subunit A (Q032T3; by sequence model)
- Lactococcus lactis subsp. lactis (strain IL1403) (Streptococcus lactis): hisH, Imidazole glycerol phosphate synthase subunit HisH (Q02132); carA, Carbamoyl phosphate synthase small chain (Q9CF80; by sequence model); purQ, Phosphoribosylformylglycinamidine synthase subunit PurQ (Q9CFE7; by sequence model); pyrG, CTP synthase (Q9CI75; by sequence model); gatA, Aspartyl/glutamyl-tRNA(Asn/Gln) amidotransferase subunit A (Q9CJ43; by sequence model)
- Laribacter hongkongensis (strain HLHK9): pyrG, CTP synthase (C1DCC1; by sequence model)
- Latilactobacillus sakei subsp. sakei (strain 23K) (Lactobacillus sakei subsp. sakei): pyrG, CTP synthase (Q38V48; by sequence model); gatA, Aspartyl/glutamyl-tRNA(Asn/Gln) amidotransferase subunit A (Q38VC9; by sequence model); purQ, Phosphoribosylformylglycinamidine synthase subunit PurQ (Q38XW8; by sequence model)
- Lawsonia intracellularis (strain PHE/MN1-00): carA, Carbamoyl phosphate synthase small chain (Q1MPN3; by sequence model); gatA, Aspartyl/glutamyl-tRNA(Asn/Gln) amidotransferase subunit A (Q1MPY8; by sequence model); pyrG, CTP synthase (Q1MR71; by sequence model)
- Legionella pneumophila: hisH, Imidazole glycerol phosphate synthase subunit HisH (Q9RDX3)
- Legionella pneumophila (strain Corby): glsA, Glutaminase (A5IAB4; by sequence model); pyrG, CTP synthase (A5IB79; by sequence model); gatA, Aspartyl/glutamyl-tRNA(Asn/Gln) amidotransferase subunit A (A5ICP2; by sequence model)
- Legionella pneumophila (strain Lens): gatA, Aspartyl/glutamyl-tRNA(Asn/Gln) amidotransferase subunit A (Q5WVW0; by sequence model); hisH2, Imidazole glycerol phosphate synthase subunit HisH 2 (Q5WX94; by sequence model); pyrG, CTP synthase (Q5WXA8; by sequence model); hisH1, Imidazole glycerol phosphate synthase subunit HisH 1 (Q5WYE9; by sequence model); glsA, Glutaminase (Q5WZT6; by sequence model)
- Legionella pneumophila (strain Paris): gatA, Aspartyl/glutamyl-tRNA(Asn/Gln) amidotransferase subunit A (Q5X4H5; by sequence model); hisH2, Imidazole glycerol phosphate synthase subunit HisH 2 (Q5X5X2; by sequence model); pyrG, CTP synthase (Q5X5Y6; by sequence model); hisH1, Imidazole glycerol phosphate synthase subunit HisH 1 (Q5X6Z7; by sequence model); glsA, Glutaminase (Q5X8E2; by sequence model)
- Legionella pneumophila subsp. pneumophila (strain Philadelphia 1 / ATCC 33152 / DSM 7513): gatA, Aspartyl/glutamyl-tRNA(Asn/Gln) amidotransferase subunit A (Q5ZUQ7; by sequence model); hisH2, Imidazole glycerol phosphate synthase subunit HisH 2 (Q5ZW90; by sequence model); pyrG, CTP synthase (Q5ZWA4; by sequence model); hisH1, Imidazole glycerol phosphate synthase subunit HisH 1 (Q5ZXI1; by sequence model); glsA, Glutaminase (Q5ZYX0; by sequence model)
- Leifsonia xyli subsp. xyli (strain CTCB07): purQ, Phosphoribosylformylglycinamidine synthase subunit PurQ (Q6ACD4; by sequence model); hisH, Imidazole glycerol phosphate synthase subunit HisH (Q6AE14; by sequence model); gatA, Aspartyl/glutamyl-tRNA(Asn/Gln) amidotransferase subunit A (Q6AEE8; by sequence model); pdxT, Pyridoxal 5'-phosphate synthase subunit PdxT (Q6AFB8; by sequence model); pyrG, CTP synthase (Q6AGG5; by sequence model)
- Leptospira biflexa serovar Patoc (strain Patoc 1 / ATCC 23582 / Paris): gatA, Aspartyl/glutamyl-tRNA(Asn/Gln) amidotransferase subunit A (B0SRP1; by sequence model)
- Leptospira biflexa serovar Patoc (strain Patoc 1 / Ames): gatA, Aspartyl/glutamyl-tRNA(Asn/Gln) amidotransferase subunit A (B0S8V3; by sequence model)
- Leptospira borgpetersenii: hisH, Imidazole glycerol phosphate synthase subunit HisH (Q9ZGM1)
- Leptospira borgpetersenii serovar Hardjo-bovis (strain JB197): carA, Carbamoyl phosphate synthase small chain (Q04R57; by sequence model); gatA, Aspartyl/glutamyl-tRNA(Asn/Gln) amidotransferase subunit A (Q04SA5; by sequence model)
- Leptospira borgpetersenii serovar Hardjo-bovis (strain L550): carA, Carbamoyl phosphate synthase small chain (Q04ZG6; by sequence model); gatA, Aspartyl/glutamyl-tRNA(Asn/Gln) amidotransferase subunit A (Q050D1; by sequence model)
- Leptospira interrogans: hisH, Imidazole glycerol phosphate synthase subunit HisH (Q9S4H8)
- Leptospira interrogans serogroup Icterohaemorrhagiae serovar Lai (strain 56601): hisH, Imidazole glycerol phosphate synthase subunit HisH (P59118); purQ, Phosphoribosylformylglycinamidine synthase subunit PurQ (Q8F0I2; by sequence model); gatA, Aspartyl/glutamyl-tRNA(Asn/Gln) amidotransferase subunit A (Q8F3A1; by sequence model); pyrG, CTP synthase (Q8F3J3; by sequence model); carA, Carbamoyl phosphate synthase small chain (Q8F6R2; by sequence model)
- Leptospira interrogans serogroup Icterohaemorrhagiae serovar copenhageni (strain Fiocruz L1-130): hisH, Imidazole glycerol phosphate synthase subunit HisH (P61780; by sequence model); carA, Carbamoyl phosphate synthase small chain (Q72PK5; by sequence model); pyrG, CTP synthase (Q72S46; by sequence model); gatA, Aspartyl/glutamyl-tRNA(Asn/Gln) amidotransferase subunit A (Q72SC3; by sequence model); purQ, Phosphoribosylformylglycinamidine synthase subunit PurQ (Q72UH6; by sequence model)
- Leptothrix cholodnii (strain ATCC 51168 / LMG 8142 / SP-6) (Leptothrix discophora (strain SP-6)): pyrG, CTP synthase (B1Y4K6; by sequence model)
- Levilactobacillus brevis (strain ATCC 367 / BCRC 12310 / CIP 105137 / JCM 1170 / LMG 11437 / NCIMB 947 / NCTC 947) (Lactobacillus brevis): gatA, Aspartyl/glutamyl-tRNA(Asn/Gln) amidotransferase subunit A (Q03Q16; by sequence model); pyrG, CTP synthase (Q03T27; by sequence model)
- Ligilactobacillus salivarius (strain UCC118) (Lactobacillus salivarius): gatA, Aspartyl/glutamyl-tRNA(Asn/Gln) amidotransferase subunit A (Q1WSH9; by sequence model); purQ, Phosphoribosylformylglycinamidine synthase subunit PurQ (Q1WU60; by sequence model); pyrG, CTP synthase (Q1WV30; by sequence model)
- Limosilactobacillus fermentum (strain NBRC 3956 / LMG 18251) (Lactobacillus fermentum): gatA, Aspartyl/glutamyl-tRNA(Asn/Gln) amidotransferase subunit A (B2GDS6; by sequence model); purQ, Phosphoribosylformylglycinamidine synthase subunit PurQ (B2GF73; by sequence model)
- Limosilactobacillus reuteri (strain DSM 20016) (Lactobacillus reuteri): purQ, Phosphoribosylformylglycinamidine synthase subunit PurQ (A5VHT7; by sequence model); gatA, Aspartyl/glutamyl-tRNA(Asn/Gln) amidotransferase subunit A (A5VLG3; by sequence model)
- Limosilactobacillus reuteri subsp. reuteri (strain JCM 1112) (Lactobacillus reuteri): purQ, Phosphoribosylformylglycinamidine synthase subunit PurQ (B2G5B7; by sequence model); gatA, Aspartyl/glutamyl-tRNA(Asn/Gln) amidotransferase subunit A (B2G8T6; by sequence model)
- Listeria innocua serovar 6a (strain ATCC BAA-680 / CLIP 11262): pyrG, CTP synthase (Q927T4; by sequence model); pdxT, Pyridoxal 5'-phosphate synthase subunit PdxT (Q929R8; by sequence model); carA, Carbamoyl phosphate synthase small chain (Q92AH2; by sequence model); purQ, Phosphoribosylformylglycinamidine synthase subunit PurQ (Q92AN8; by sequence model); gatA, Aspartyl/glutamyl-tRNA(Asn/Gln) amidotransferase subunit A (Q92AQ3; by sequence model); hisH, Imidazole glycerol phosphate synthase subunit HisH (Q92E86; by sequence model)
- Listeria monocytogenes serotype 4a (strain HCC23): hisH, Imidazole glycerol phosphate synthase subunit HisH (B8DA60; by sequence model); purQ, Phosphoribosylformylglycinamidine synthase subunit PurQ (B8DDY7; by sequence model); gatA, Aspartyl/glutamyl-tRNA(Asn/Gln) amidotransferase subunit A (B8DFG8; by sequence model); pdxT, Pyridoxal 5'-phosphate synthase subunit PdxT (B8DH16; by sequence model)
- Listeria monocytogenes serotype 4b (strain CLIP80459): gatA, Aspartyl/glutamyl-tRNA(Asn/Gln) amidotransferase subunit A (C1KW54; by sequence model); purQ, Phosphoribosylformylglycinamidine synthase subunit PurQ (C1KW69; by sequence model); pdxT, Pyridoxal 5'-phosphate synthase subunit PdxT (C1KX54; by sequence model); hisH, Imidazole glycerol phosphate synthase subunit HisH (C1L0J4; by sequence model)
- Listeria monocytogenes serotype 4b (strain F2365): pyrG, CTP synthase (Q71WM0; by sequence model); pdxT, Pyridoxal 5'-phosphate synthase subunit PdxT (Q71XR2; by sequence model); carA, Carbamoyl phosphate synthase small chain (Q71YI0; by sequence model); purQ, Phosphoribosylformylglycinamidine synthase subunit PurQ (Q71YP8; by sequence model); gatA, Aspartyl/glutamyl-tRNA(Asn/Gln) amidotransferase subunit A (Q71YR3; by sequence model); hisH, Imidazole glycerol phosphate synthase subunit HisH (Q722Y5; by sequence model)
- Listeria monocytogenes serovar 1/2a (strain ATCC BAA-679 / EGD-e): pyrG, CTP synthase (Q8Y495; by sequence model); pdxT, Pyridoxal 5'-phosphate synthase subunit PdxT (Q8Y5G1; by sequence model); carA, Carbamoyl phosphate synthase small chain (Q8Y664; by sequence model); purQ, Phosphoribosylformylglycinamidine synthase subunit PurQ (Q8Y6C0; by sequence model); gatA, Aspartyl/glutamyl-tRNA(Asn/Gln) amidotransferase subunit A (Q8Y6D2; by sequence model); hisH, Imidazole glycerol phosphate synthase subunit HisH (Q8Y9G3; by sequence model)
- Listeria welshimeri serovar 6b (strain ATCC 35897 / DSM 20650 / CCUG 15529 / CIP 8149 / NCTC 11857 / SLCC 5334 / V8): hisH, Imidazole glycerol phosphate synthase subunit HisH (A0AG17; by sequence model); gatA, Aspartyl/glutamyl-tRNA(Asn/Gln) amidotransferase subunit A (A0AJK8; by sequence model); purQ, Phosphoribosylformylglycinamidine synthase subunit PurQ (A0AJM4; by sequence model); pdxT, Pyridoxal 5'-phosphate synthase subunit PdxT (A0AKK9; by sequence model)
- Lysinibacillus sphaericus (strain C3-41): purQ, Phosphoribosylformylglycinamidine synthase subunit PurQ (B1HTV3; by sequence model); gatA, Aspartyl/glutamyl-tRNA(Asn/Gln) amidotransferase subunit A (B1HTW9; by sequence model)
- Macaca fascicularis (Crab-eating macaque) (Cynomolgus monkey): QRSL1, Glutamyl-tRNA(Gln) amidotransferase subunit A, mitochondrial (Q4R7R9; by sequence model)
- Macrococcoides caseolyticum (strain JCSC5402) (Macrococcus caseolyticus): gatA, Aspartyl/glutamyl-tRNA(Asn/Gln) amidotransferase subunit A (B9E826; by sequence model)
- Magnetococcus marinus (strain ATCC BAA-1437 / JCM 17883 / MC-1): gatA, Aspartyl/glutamyl-tRNA(Asn/Gln) amidotransferase subunit A (A0L5G0; by sequence model)
- Mannheimia succiniciproducens (strain KCTC 0769BP / MBEL55E): hisH, Imidazole glycerol phosphate synthase subunit HisH (Q65RB8; by sequence model); pyrG, CTP synthase (Q65VZ8; by sequence model)
- Maricaulis maris (strain MCS10) (Caulobacter maris): carA, Carbamoyl phosphate synthase small chain (Q0AMR3; by sequence model); gatA, Aspartyl/glutamyl-tRNA(Asn/Gln) amidotransferase subunit A (Q0ANY9; by sequence model); pyrG, CTP synthase (Q0APT7; by sequence model)
- Maridesulfovibrio salexigens (strain ATCC 14822 / DSM 2638 / NCIMB 8403 / VKM B-1763) (Desulfovibrio salexigens): gatA, Aspartyl/glutamyl-tRNA(Asn/Gln) amidotransferase subunit A (C6BSE9; by sequence model); pyrG, CTP synthase (C6BWN7; by sequence model); carA, Carbamoyl phosphate synthase small chain (C6C0A9; by sequence model); hisH, Imidazole glycerol phosphate synthase subunit HisH (C6C1X6; by sequence model)
- Marinobacter nauticus (strain ATCC 700491 / DSM 11845 / VT8) (Marinobacter aquaeolei): pyrG, CTP synthase (A1TZ46; by sequence model); gatA, Aspartyl/glutamyl-tRNA(Asn/Gln) amidotransferase subunit A (A1U486; by sequence model)
- Marinomonas sp. (strain MWYL1): gatA, Aspartyl/glutamyl-tRNA(Asn/Gln) amidotransferase subunit A (A6VWN0; by sequence model); glsA, Glutaminase (A6W1W5; by sequence model)
- Mesocricetus auratus (Golden hamster): CAD, Multifunctional protein CAD (P08955; by similarity); ASNS, Asparagine synthetase [glutamine-hydrolyzing] (P17714; physiological direction left-to-right; by similarity)
- Mesoplasma florum (strain ATCC 33453 / NBRC 100688 / NCTC 11704 / L1) (Acholeplasma florum): pyrG, CTP synthase (Q6F0G9; by sequence model)
- Mesorhizobium japonicum (strain LMG 29417 / CECT 9101 / MAFF 303099) (Mesorhizobium loti (strain MAFF 303099)): hisH, Imidazole glycerol phosphate synthase subunit HisH (Q98CT5; by sequence model); carA, Carbamoyl phosphate synthase small chain (Q98IA7; by sequence model); gatA, Aspartyl/glutamyl-tRNA(Asn/Gln) amidotransferase subunit A (Q98M95; by sequence model); pyrG, CTP synthase (Q98MF0; by sequence model); glsA, Glutaminase (Q98NB7; by sequence model); purQ, Phosphoribosylformylglycinamidine synthase subunit PurQ (Q98NN0; by sequence model)
- Metallosphaera sedula (strain ATCC 51363 / DSM 5348 / JCM 9185 / NBRC 15509 / TH2): pdxT, Pyridoxal 5'-phosphate synthase subunit PdxT (A4YI12; by sequence model); carA, Carbamoyl phosphate synthase small chain (A4YI77; by sequence model)
- Methanobrevibacter smithii (strain ATCC 35061 / DSM 861 / OCM 144 / PS): pdxT, Pyridoxal 5'-phosphate synthase subunit PdxT (A5UK48; by sequence model); gatA, Aspartyl/glutamyl-tRNA(Asn/Gln) amidotransferase subunit A (A5UMN0; by sequence model)
- Methanocaldococcus jannaschii (strain ATCC 43067 / DSM 2661 / JAL-1 / JCM 10045 / NBRC 100440) (Methanococcus jannaschii): hisH, Imidazole glycerol phosphate synthase subunit HisH (Q57929); carA, Carbamoyl phosphate synthase small chain (Q58425; by sequence model); gatA, Aspartyl/glutamyl-tRNA(Asn/Gln) amidotransferase subunit A (Q58560; by sequence model); pyrG, CTP synthase (Q58574; by sequence model); purQ, Phosphoribosylformylglycinamidine synthase subunit PurQ (Q59042; by sequence model); pdxT, Pyridoxal 5'-phosphate synthase subunit PdxT (Q59055; by sequence model)
- Methanocella arvoryzae (strain DSM 22066 / NBRC 105507 / MRE50): pdxT, Pyridoxal 5'-phosphate synthase subunit PdxT (Q0W8A8; by sequence model)
- Methanococcoides burtonii (strain DSM 6242 / NBRC 107633 / OCM 468 / ACE-M): gatA, Aspartyl/glutamyl-tRNA(Asn/Gln) amidotransferase subunit A (Q12VH1; by sequence model); pyrG, CTP synthase (Q12WH5; by sequence model); pdxT, Pyridoxal 5'-phosphate synthase subunit PdxT (Q12YR6; by sequence model)
- Methanococcus aeolicus (strain ATCC BAA-1280 / DSM 17508 / OCM 812 / Nankai-3): pyrG, CTP synthase (A6UTE4; by sequence model); pdxT, Pyridoxal 5'-phosphate synthase subunit PdxT (A6UWZ3; by sequence model)
- Methanococcus maripaludis (strain C5 / ATCC BAA-1333): gatA, Aspartyl/glutamyl-tRNA(Asn/Gln) amidotransferase subunit A (A4FW11; by sequence model); purQ, Phosphoribosylformylglycinamidine synthase subunit PurQ (A4G010; by sequence model); pdxT, Pyridoxal 5'-phosphate synthase subunit PdxT (A4G0R6; by sequence model); carA, Carbamoyl phosphate synthase small chain (A4G0Y3; by sequence model)
- Methanococcus maripaludis (strain C6 / ATCC BAA-1332): pdxT, Pyridoxal 5'-phosphate synthase subunit PdxT (A9A909; by sequence model); carA, Carbamoyl phosphate synthase small chain (A9A972; by sequence model); gatA, Aspartyl/glutamyl-tRNA(Asn/Gln) amidotransferase subunit A (A9A9F2; by sequence model)
- Methanococcus maripaludis (strain C7 / ATCC BAA-1331): gatA, Aspartyl/glutamyl-tRNA(Asn/Gln) amidotransferase subunit A (A6VH97; by sequence model); carA, Carbamoyl phosphate synthase small chain (A6VHH7; by sequence model); pdxT, Pyridoxal 5'-phosphate synthase subunit PdxT (A6VHR9; by sequence model); purQ, Phosphoribosylformylglycinamidine synthase subunit PurQ (A6VIG8; by sequence model)
- Methanococcus maripaludis (strain DSM 14266 / JCM 13030 / NBRC 101832 / S2 / LL): pdxT, Pyridoxal 5'-phosphate synthase subunit PdxT (P0C036; by sequence model); hisH1, Imidazole glycerol phosphate synthase subunit HisH 1 (P61782); hisH2, Imidazole glycerol phosphate synthase subunit HisH 2 (P61783); carA, Carbamoyl phosphate synthase small chain (Q6LWW5; by sequence model); gatA, Aspartyl/glutamyl-tRNA(Asn/Gln) amidotransferase subunit A (Q6LX43; by sequence model); pyrG, CTP synthase (Q6LYU4; by sequence model); purQ, Phosphoribosylformylglycinamidine synthase subunit PurQ (Q6M0U0; by sequence model)
- Methanococcus vannielii (strain ATCC 35089 / DSM 1224 / JCM 13029 / OCM 148 / SB): gatA, Aspartyl/glutamyl-tRNA(Asn/Gln) amidotransferase subunit A (A6UQF6; by sequence model); carA, Carbamoyl phosphate synthase small chain (A6UQN4; by sequence model); pdxT, Pyridoxal 5'-phosphate synthase subunit PdxT (A6UQT7; by sequence model)
- Methanocorpusculum labreanum (strain ATCC 43576 / DSM 4855 / Z): pdxT, Pyridoxal 5'-phosphate synthase subunit PdxT (A2SPK0; by sequence model); pyrG, CTP synthase (A2SSJ7; by sequence model)
- Methanoculleus marisnigri (strain ATCC 35101 / DSM 1498 / JR1): pdxT, Pyridoxal 5'-phosphate synthase subunit PdxT (A3CRE5; by sequence model); pyrG, CTP synthase (A3CWS5; by sequence model)
- Methanopyrus kandleri (strain AV19 / DSM 6324 / JCM 9639 / NBRC 100938): hisH, Imidazole glycerol phosphate synthase subunit HisH (Q8TV83; by sequence model); pdxT, Pyridoxal 5'-phosphate synthase subunit PdxT (Q8TWH2; by sequence model); purQ, Phosphoribosylformylglycinamidine synthase subunit PurQ (Q8TX85; by sequence model); carA, Carbamoyl phosphate synthase small chain (Q8TY15; by sequence model); pyrG, CTP synthase (Q8TYT7; by sequence model)
- Methanoregula boonei (strain DSM 21154 / JCM 14090 / 6A8): pdxT, Pyridoxal 5'-phosphate synthase subunit PdxT (A7I472; by sequence model); pyrG, CTP synthase (A7IA93; by sequence model)
- Methanosarcina acetivorans (strain ATCC 35395 / DSM 2834 / JCM 12185 / C2A): gatA, Aspartyl/glutamyl-tRNA(Asn/Gln) amidotransferase subunit A (Q8THJ1; by sequence model); pyrG, CTP synthase (Q8TKW5; by sequence model); carA, Carbamoyl phosphate synthase small chain (Q8TNY3; by sequence model); purQ, Phosphoribosylformylglycinamidine synthase subunit PurQ (Q8TPF0; by sequence model); pdxT, Pyridoxal 5'-phosphate synthase subunit PdxT (Q8TQH7; by sequence model); hisH, Imidazole glycerol phosphate synthase subunit HisH (Q8TS91; by sequence model)
- Methanosarcina barkeri (strain Fusaro / DSM 804): pdxT, Pyridoxal 5'-phosphate synthase subunit PdxT (Q465J4; by sequence model); pyrG, CTP synthase (Q465Q4; by sequence model); hisH, Imidazole glycerol phosphate synthase subunit HisH (Q465U3; by sequence model); purQ, Phosphoribosylformylglycinamidine synthase subunit PurQ (Q468N4; by sequence model); gatA, Aspartyl/glutamyl-tRNA(Asn/Gln) amidotransferase subunit A (Q46E35; by sequence model)
- Methanosarcina mazei (strain ATCC BAA-159 / DSM 3647 / Goe1 / Go1 / JCM 11833 / OCM 88) (Methanosarcina frisia): purQ, Phosphoribosylformylglycinamidine synthase subunit PurQ (Q8PTB0; by sequence model); pdxT, Pyridoxal 5'-phosphate synthase subunit PdxT (Q8PUA4; by sequence model); hisH, Imidazole glycerol phosphate synthase subunit HisH (Q8PVD5; by sequence model); gatA, Aspartyl/glutamyl-tRNA(Asn/Gln) amidotransferase subunit A (Q8PXJ1; by sequence model); pyrG, CTP synthase (Q8Q0L8; by sequence model); carA, Carbamoyl phosphate synthase small chain (Q8Q0U4; by sequence model)
- Methanosphaera stadtmanae (strain ATCC 43021 / DSM 3091 / JCM 11832 / MCB-3): purQ, Phosphoribosylformylglycinamidine synthase subunit PurQ (Q2NF29; by sequence model); pdxT, Pyridoxal 5'-phosphate synthase subunit PdxT (Q2NGI4; by sequence model); pyrG, CTP synthase (Q2NH50; by sequence model); gatA, Aspartyl/glutamyl-tRNA(Asn/Gln) amidotransferase subunit A (Q2NHN5; by sequence model)
- Methanosphaerula palustris (strain ATCC BAA-1556 / DSM 19958 / E1-9c): pdxT, Pyridoxal 5'-phosphate synthase subunit PdxT (B8GE19; by sequence model); pyrG, CTP synthase (B8GIB3; by sequence model)
- Methanospirillum hungatei JF-1 (strain ATCC 27890 / DSM 864 / NBRC 100397 / JF-1): gatA, Aspartyl/glutamyl-tRNA(Asn/Gln) amidotransferase subunit A (Q2FQM9; by sequence model); pyrG, CTP synthase (Q2FSE6; by sequence model); pdxT, Pyridoxal 5'-phosphate synthase subunit PdxT (Q2FTH1; by sequence model)
- Methanothermobacter thermautotrophicus (strain ATCC 29096 / DSM 1053 / JCM 10044 / NBRC 100330 / Delta H) (Methanobacterium thermoautotrophicum): purQ, Phosphoribosylformylglycinamidine synthase subunit PurQ (O26270; by sequence model); pdxT, Pyridoxal 5'-phosphate synthase subunit PdxT (O26292; by sequence model); pyrG, CTP synthase (O26519; by sequence model); carA, Carbamoyl phosphate synthase small chain (O27079; by sequence model); gatA, Aspartyl/glutamyl-tRNA(Asn/Gln) amidotransferase subunit A (O27540; by sequence model); hisH, Imidazole glycerol phosphate synthase subunit HisH (O27568)
- Methanothrix thermoacetophila (strain DSM 6194 / JCM 14653 / NBRC 101360 / PT) (Methanosaeta thermophila): purQ, Phosphoribosylformylglycinamidine synthase subunit PurQ (A0B5C6; by sequence model); pyrG, CTP synthase (A0B7H6; by sequence model); pdxT, Pyridoxal 5'-phosphate synthase subunit PdxT (A0B7N4; by sequence model)
- Methylacidiphilum infernorum (isolate V4) (Methylokorus infernorum (strain V4)): gatA, Aspartyl/glutamyl-tRNA(Asn/Gln) amidotransferase subunit A (B3DWT4; by sequence model)
- Methylobacillus flagellatus (strain ATCC 51484 / DSM 6875 / VKM B-1610 / KT): gatA, Aspartyl/glutamyl-tRNA(Asn/Gln) amidotransferase subunit A (Q1GYD3; by sequence model); pyrG, CTP synthase (Q1H009; by sequence model)
- Methylobacterium nodulans (strain LMG 21967 / CNCM I-2342 / ORS 2060): glsA, Glutaminase (B8ICY0; by sequence model); pyrG, CTP synthase (B8IP92; by sequence model)
- Methylobacterium radiotolerans (strain ATCC 27329 / DSM 1819 / JCM 2831 / NBRC 15690 / NCIMB 10815 / 0-1): glsA, Glutaminase (B1LUS0; by sequence model); pyrG, CTP synthase (B1M5Q9; by sequence model)
- Methylobacterium sp. (strain 4-46): pyrG, CTP synthase (B0U802; by sequence model); glsA, Glutaminase (B0UQS5; by sequence model)
- Methylocella silvestris (strain DSM 15510 / CIP 108128 / LMG 27833 / NCIMB 13906 / BL2): pyrG, CTP synthase (B8EJS8; by sequence model); gatA, Aspartyl/glutamyl-tRNA(Asn/Gln) amidotransferase subunit A (B8EPC1; by sequence model)
- Methylococcus capsulatus (strain ATCC 33009 / NCIMB 11132 / Bath): hisH, Imidazole glycerol phosphate synthase subunit HisH (Q603K1; by sequence model); pyrG, CTP synthase (Q604M6; by sequence model); gatA, Aspartyl/glutamyl-tRNA(Asn/Gln) amidotransferase subunit A (Q60CK8; by sequence model)
- Methylorubrum extorquens (strain CM4 / NCIMB 13688) (Methylobacterium extorquens): glsA, Glutaminase (B7KNQ3; by sequence model); pyrG, CTP synthase (B7KUU9; by sequence model); gatA, Aspartyl/glutamyl-tRNA(Asn/Gln) amidotransferase subunit A (B7KWB0; by sequence model)
- Methylorubrum extorquens (strain PA1) (Methylobacterium extorquens): glsA, Glutaminase (A9W5B4; by sequence model); gatA, Aspartyl/glutamyl-tRNA(Asn/Gln) amidotransferase subunit A (A9W748; by sequence model)
- Methylorubrum populi (strain ATCC BAA-705 / NCIMB 13946 / BJ001) (Methylobacterium populi): glsA, Glutaminase (B1Z987; by sequence model); pyrG, CTP synthase (B1Z9R0; by sequence model); gatA, Aspartyl/glutamyl-tRNA(Asn/Gln) amidotransferase subunit A (B1ZLM1; by sequence model)
- Microcystis aeruginosa (strain NIES-843 / IAM M-2473): hisH, Imidazole glycerol phosphate synthase subunit HisH (B0JFQ9; by sequence model); glsA, Glutaminase (B0JPM4; by sequence model); gatA, Aspartyl/glutamyl-tRNA(Asn/Gln) amidotransferase subunit A (B0JSX3; by sequence model); pyrG, CTP synthase (B0JU82; by sequence model)
- Moorella thermoacetica (strain ATCC 39073 / JCM 9320): pyrG, CTP synthase (Q2RFU8; by sequence model); purQ, Phosphoribosylformylglycinamidine synthase subunit PurQ (Q2RGU4; by sequence model); hisH, Imidazole glycerol phosphate synthase subunit HisH (Q2RGW0; by sequence model); gatA, Aspartyl/glutamyl-tRNA(Asn/Gln) amidotransferase subunit A (Q2RGY4; by sequence model); pdxT, Pyridoxal 5'-phosphate synthase subunit PdxT (Q2RMI9; by sequence model)
- Moraxella catarrhalis (Branhamella catarrhalis): gatA, Aspartyl/glutamyl-tRNA(Asn/Gln) amidotransferase subunit A (Q49091; by sequence model)
- Mycobacterium avium (strain 104): pyrG, CTP synthase (A0QH68; by sequence model); pdxT, Pyridoxal 5'-phosphate synthase subunit PdxT (A0QIC6; by sequence model); gatA, Aspartyl/glutamyl-tRNA(Asn/Gln) amidotransferase subunit A (A0QJD4; by sequence model)
- Mycobacterium bovis (strain ATCC BAA-935 / AF2122/97): pyrG, CTP synthase (P0A5U3; by sequence model); hisH, Imidazole glycerol phosphate synthase subunit HisH (P59957); purQ, Phosphoribosylformylglycinamidine synthase subunit PurQ (P65903; by sequence model); gatA, Aspartyl/glutamyl-tRNA(Asn/Gln) amidotransferase subunit A (Q7TXG2; by sequence model); pdxT, Pyridoxal 5'-phosphate synthase subunit PdxT (Q7TY92; by sequence model); carA, Carbamoyl phosphate synthase small chain (Q7U055; by sequence model)
- Mycobacterium bovis (strain BCG / Pasteur 1173P2): pyrG, CTP synthase (A1KJB5; by sequence model); pdxT, Pyridoxal 5'-phosphate synthase subunit PdxT (A1KLV4; by sequence model); gatA, Aspartyl/glutamyl-tRNA(Asn/Gln) amidotransferase subunit A (A1KN06; by sequence model)
- Mycobacterium bovis (strain BCG / Tokyo 172 / ATCC 35737 / TMC 1019): pdxT, Pyridoxal 5'-phosphate synthase subunit PdxT (C1AF75; by sequence model); gatA, Aspartyl/glutamyl-tRNA(Asn/Gln) amidotransferase subunit A (C1AGC7; by sequence model); pyrG, CTP synthase (C1ANX1; by sequence model)
- Mycobacterium leprae (strain Br4923): pyrG, CTP synthase (B8ZRH6; by sequence model)
- Mycobacterium leprae (strain TN): purQ, Phosphoribosylformylglycinamidine synthase subunit PurQ (O05756; by sequence model); gatA, Aspartyl/glutamyl-tRNA(Asn/Gln) amidotransferase subunit A (O33105; by sequence model); pyrG, CTP synthase (P53529; by sequence model); carA, Carbamoyl phosphate synthase small chain (Q9CCR3; by sequence model); pdxT, Pyridoxal 5'-phosphate synthase subunit PdxT (Q9CCT5; by sequence model); hisH, Imidazole glycerol phosphate synthase subunit HisH (Q9X7C0)
